Reaction: 8-chloroquinolin-2(1H)-one + a reduced two electron carrier = 8-chloroquinoline + Acceptor + H2O
Not balanced or not checked.

The same reaction in each source database:
- MetaCyc: 8-choloroquinoline + an oxidized electron carrier + H2O = 8-chloroquinolin-2(1H)-one + a reduced two electron carrier
- ModelSEED: H2O + Acceptor + 8-choloroquinoline = Donor-H2 + 8-chloroquinolin-2(1H)-one

Names: quinoline 2-oxidoreductase
EC numbers: 1.3.99.17 (quinoline 2-oxidoreductase)
Source identifiers: MetaCyc RXN-14159, ModelSEED rxn46968
MetaNetX MNXR118543
